CEP128 (centrosomal protein 128kDa)
Signalling relations curated in SPIKE. Organism: Homo sapiens.

Upstream: ATM regulates (effect not stated) CEP128 by phosphorylation [Matsuoka 2007, PMID 17525332]